Reaction: 1,2-Diacyl-sn-glycerol (1-(11Z)-octadecenoyl,2-(9Z)-octadecenoyl, 18:1(11Z)/18:1(9Z)) + 1-Hexadecanoyl-2-(9Z-octadecenoyl)-sn-glycero-3-phosphate = Triacylglycerol (18:1(11Z)/18:1(9Z)/18:1(9Z)) + 1-hexadecanoyl-sn-glycerol 3-phosphate
Not balanced or not checked.
Compounds:
- 1,2-Diacyl-sn-glycerol (1-(11Z)-octadecenoyl,2-(9Z)-octadecenoyl, 18:1(11Z)/18:1(9Z)) (MNXM145566; biggM:12dgr18111Z1819Z)
- 1-Hexadecanoyl-2-(9Z-octadecenoyl)-sn-glycero-3-phosphate (MNXM739326; keggC:C13889), C37H71O8P, charge 0, SMILES CCCCCCCC/C=C\CCCCCCCC(=O)OC(COC(=O)CCCCCCCCCCCCCCC)COP(=O)(O)O
- Triacylglycerol (18:1(11Z)/18:1(9Z)/18:1(9Z)) (MNXM728171; seedM:cpd30590)
- 1-hexadecanoyl-sn-glycerol 3-phosphate (MNXM732966; seedM:cpd15327)

The same reaction in each source database:
- ModelSEED: 1-Hexadecanoyl-2-(9Z-octadecenoyl)-sn-glycero-3-phosphate + 1,2-Diacyl-sn-glycerol (1-(11Z)-octadecenoyl,2-(9Z)-octadecenoyl, 18:1(11Z)/18:1(9Z)) = 1-hexadecanoyl-sn-glycerol 3-phosphate + Triacylglycerol (18:1(11Z)/18:1(9Z)/18:1(9Z))

Names: phospholipid: diacylglycerol acyltransferase (18:1(9Z)); R_PLDAGAT18111Z1819Z1819Z1

Source identifiers: ModelSEED rxn35062
MetaNetX MNXR180819
